Curated chemical-gene interactions, Comparative Toxicogenomics Database
Organism: Caenorhabditis elegans

Effects on cell and tissue processes:
- the compound inhibits the reaction [CSB-1 gene mutant form affects determination of adult lifespan] (PMID 25440059)

Compound: N-(oxo-5,6-dihydrophenanthridin-2-yl)-N,N-dimethylacetamide hydrochloride (MeSH C434926)
